Reaction: 1,2-Diacyl-sn-glycerol(14:0/18:3(9Z,12Z,15Z)) (MNXM1091505) + ATP (MNXM3) = 1-tetradecanoyl-2-9,12,15-octadecatrienoyl-sn-glycerol-3-phosphate (MNXM1093519) + ADP (MNXM40333)
Not balanced or not checked.

The same reaction in each source database:
- BiGG: ADP C10H12N5O10P2 + H+ + 1-tetradecanoyl-2-9,12,15-octadecatrienoyl-sn-glycerol-3-phosphate = ATP C10H12N5O13P3 + 1,2-Diacyl-sn-glycerol(14:0/18:3(9Z,12Z,15Z))

Names: Diacylglycerol kinase(14:0/18:3(9Z,12Z,15Z))

Source identifiers: BiGG DAGK_MYRS_ALNA_c
MetaNetX MNXR155623
